Kinetic measurements of one enzymatic reaction
Candida magnoliae: carbonyl reductase (NADPH) (EC 1.1.1.184), crs1 (Q9C4B3). Source: Purification and characterization of NADPH-dependent carbonyl reductase, involved in stereoselective reduction of ethyl 4-chloro-3-oxobutanoate, from Candida magnoliae (PMID 9532783).
  forward direction; rate law Michaelis-Menten; pH 7, 37 °C; Vmax 0.009333 mol s^-1 g^-1, Km(Ethyl 2-oxobutanoate) 0.061 M, concentration(NADPH) 0.00032 M, concentration(Ethyl 2-oxobutanoate) 0.002 M

Reaction: H+ + NADPH + Ethyl 2-oxobutanoate <-> NADP+ + Ethyl 2-hydroxybutanoate (SABIO-RK)